Pathway: C4 acid pathway
Organism: Panicum miliaceum (Proso millet) (Broomcorn millet)

Class: Photosynthesis

Member: Alanine aminotransferase 2, UniProt P34106, EC 2.6.1.2
  L-alanine + 2-oxoglutarate = pyruvate + L-glutamate [RHEA:19453]
  Cofactors: pyridoxal 5'-phosphate
  Function: Transfer of C3 units between the cytosol of mesophyll and bundle sheath cells to maintain a nitrogen-carbon balance in the C4-dicarboxylic pathway.
